Cell cycle regulation in GCs of small follicles
SMAD3 directly regulates cell cycle genes to maintain arrest in granulosa cells of mouse primordial follicles. Sofia Granados-Aparici, et al. Sci Rep. 2019;9:6513. PMC6478827, F6

Model of cell cycle regulation in GCs of small follicles. Arrested GCs of primordial follicles express the transcription factor SMAD3, which directly promotes expression of CCND2 and represses Myc. In this ‘poised’ state, CCND2 is bound by the inhibitory factor P27. In transitional GCs, P27 dissociates from CCND2 and SMAD3 expression transiently increases, possibly via elevated TGFβ signalling, allowing maintenance of CCND2 expression for cell cycle progression. Increased SMAD3 promotes expression of factors such as Smad7, which act to inhibit SMAD3 in a self-regulatory manner. The eventual loss of SMAD3 leads to de-repression of Myc and activation of SMAD-independent TGFβ signalling involving mTOR to drive GC proliferation in growing follicles. Solid black line arrows indicate predominant signalling pathway. Coloured block arrows indicate moderate (unfilled arrows) or substantial (filled arrows) changes in expression relative to primordial stage. Note in growing follicles, although SMAD3 and CCND2 are reduced, they are still detectable and play an essential role in regulation of the GC cycle. PF, primordial; T, transitional; P, primary follicle.

Automatic matches of the figure's words to Homo sapiens gene names (unchecked): SMAD7, MTOR, SMAD3, CCND2, MYC
Automatic matches of the figure's words to Mus musculus gene names (unchecked): Smad7, Mtor, Smad3, Ccnd2, Myc, pf
